Reaction: chlorophyllide a (MNXM1108183) + H2O (WATER) = CO2 (MNXM13) + H(+) (MNXM1) + 8-ethyl-12-methyl-3-vinylbacteriochlorophyllide d (MNXM726001) + methanol (MNXM729799)
Mass and charge balanced.

The same reaction in each source database:
- KEGG: Chlorophyllide + H2O <=> 8-Ethyl-12-methyl-3-vinylbacteriochlorophyllide d + Methanol + CO2

Names: chlorophyllide-a hydrolase; chlorophyllide a hydrolase
EC numbers: 3.1.1.100 (chlorophyllide a hydrolase)
Source identifiers: KEGG R09061
MetaNetX MNXR191348
